coniferin metabolism

Organism: Arabidopsis thaliana
Source: AraCyc 15.0

Identifier: PWY-116
Pathway class: Lignin Biosynthesis; Phenylpropanoid Derivative Degradation
Evidence: experimental
References: PMID 11042211, 10973093, 5593877, 4731963, 11430981, 15907484, 11960740, 14503002, 10430877, 14709025, 15986215, 7765617, 7724669, 10412914, 27355, 10853, 6210530, 15144378

Summary:
General background: Glucosyltransferases as one subclass of glycosyltransferases are involved in the glucosylation of a broad variety of secondary plant metabolites, amongst them monolignols involved in the metabolic sequence of lignin biosynthesis. Modifying enzymes such as the multigene family of glucosyltransferases contribute to the plasticity of metabolism where corresponding products are either involved in a particular biosynthetic route or may act as gateways into different metabolic pathways [PMID 11042211] [PMID 10973093].

The presence and significance to lignification of glucosylated cinnamyl alcohols in the cambium of woody plants were emphasized several decades ago by Freudenberg [PMID 5593877]. Although glucosyltransferases in general may cover a broad substrate spectrum it has been demonstrated that certain glucosyltransferases exhibit a rather strict specificity towards their substrates [PMID 4731963] [PMID 11430981] [PMID 15907484].

Extensive research has revised the view about how the metabolic sequence for lignin formation proceeds in plants. It appears that the interconversion of lignin precursors may occur at varied points along the lignification pathway, along a preferred metabolic route, but most probably not at the phenylpropanoid acid stage [PMID 11960740] [PMID 14503002]. Furthermore, the ratio of guaiacyl to syringyl units can be modified at the level of CoA esters, cinnamyl aldehydes [PMID 10430877], cinnamyl alcohols [PMID 14709025] and monolignol glucosides. However, it is still a matter of debate whether and to what extent monomeric alcohol and aldehyde glucosides are involved in the in vivo lignin biosynthesis [PMID 11430981] [PMID 15986215] and more research is needed to address this issue.

The CAGT activity obtained from seasonal harvests of cambium and developing xylem appeared synchronously with resumption of cambial cell-division activity and is, as its product coniferin, completely undetectable in dormant tissues. This link between cambial and enzymatic activity still remains to be demonstrated for the enzymatic counterpart of this pathway, the coniferin specific β-glucosidase [PMID 7765617] [PMID 7724669] [PMID 10412914] which liberates the aglycones and makes them available for the final assembly of lignin. The turnover of coniferin in pine seedlings has been measured with a half life in the order of 60 to 120 hr, but a quantitative correlation between coniferin turnover and lignification could not be established [PMID 27355].

Coniferin accumulation appears to be under hormonal control. The metabolization of exogenous coniferin in dependence on hormone supplements has been demonstrated in cell cultures of Pinus strobus cambium. A combination of auxin-cytokinin in the media quickly abolished exogenous applied coniferin whereas the control experiment (auxin and cytokinin alone) had no such effect. It was discussed that a defined ratio of auxin to cytokinin promotes coniferin hydrolysis as demonstrated in various plant tissues and that the varying ratio of this plant hormones throughout the cambial region may be the regulative principle for the observed spatial and temporal phenomenon of accumulation or disappearance of coniferin. Proof for the significance of exogenous and endogenous signals on the biosynthesis of phenylpropanoids and their derivatives is also the recently published accumulation of coniferin and syringin upon light induction in roots of Arabidopsis thaliana [PMID 15144378]. The reported coniferin accumulation is the result of a high-irradiance response (HIR) demonstrating the involvement of primary photoreceptors such as phytochrome and cryptochrome. 

About the pathway: The most prominent monolignol glucoside accumulating in a variety of plants is the 4-O-β-D-glucopyranoside of trans-coniferyl alcohol, i.e. coniferin. The enzyme catalyzing the formation of coniferin has been purified from different plant sources [PMID 10853] and appears to be most active in developing xylem of gymnosperms [PMID 6210530] [PMID 11430981].

The UDPG:coniferyl alcohol glucosyltransferase (CAGT) also glucosylates sinapyl alcohol with high efficiency in pine cambium and cell cultures of Forsythia and Rosa spec. [PMID 10853]. In addition, coniferyl and sinapyl aldehydes have been converted with comparable catalytic efficiency [PMID 6210530] [PMID 11430981] [PMID 10853] (monolignol glucosides biosynthesis). 

The coniferin specific β-glucosidase (and isomers thereof) was isolated from the differentiating xylem of pines and characterized with regard to biochemical and molecular features [PMID 7765617] [PMID 7724669] [PMID 10412914]. The β-glucosidase specifically acts on coniferin and syringin and has been shown to be exclusively localized to the differentiating xylem [PMID 7724669] supporting a potential role of the enzyme in the lignification process. The in vitro finding that coniferylaldehyde glucoside can be enzymatically derive from coniferin and that the aldehyde glucoside can be deglucosylated to yield coniferylaldehyde suggest an alternative pathway for coniferin to enter the monolignol biosynthetic route [PMID 15986215].

Reaction steps:
1. UDP-α-D-glucose + coniferyl alcohol => H+ + coniferin + UDP (EC 2.4.1.111; 2.4.1.111-RXN)
   enzyme: coniferyl-alcohol glucosyltransferase, encoded by AT5G66690.1; evidence: experimental, PMID 16995900, 15907484
   enzyme: UDP-glycosyltransferase//coniferyl-alcohol glucosyltransferase, encoded by AT5G26310.1; evidence: experimental, PMID 15907484
   follows step 2
2. H2O + coniferin => coniferyl alcohol + D-glucopyranose (EC 3.2.1.126; CONIFERIN-BETA-GLUCOSIDASE-RXN)
   enzyme: beta-glucosidase, encoded by AT1G61810.3; evidence: experimental, PMID 16814332
   enzyme: coniferin β-glucosidase, encoded by AT4G21760.2; evidence: computational

Genes (4): UGT72E2, UGT72E3, BGLU45, BGLU47
